cholate (Homo sapiens): relations recorded in HumanCyc
These relations were computed from reaction records, so a cited paper may support only one of the underlying steps.

cholate is produced from choloyl-CoA(4-) [PMID 438652, 10092594, 10749848, 10817395, 10884298, 10944470 and 3 more].
cholate is used to produce 7alpha,12alpha-dihydroxy-3-oxo-5beta-cholan-24-oate; UDP(3-).
cholate reacts with UDP-alpha-D-galactose(2-).